Reaction: NAD+ + (meso) D-glycero-D-gulo-Heptitol <-> NADH + H+ + D-gluco-2-Heptulose (SABIO-RK)

Ovis aries: L-iditol 2-dehydrogenase (EC 1.1.1.14), SORD (P07846). Source: Substrate specificity of sheep liver sorbitol dehydrogenase (PMID 9461546).
  (meso) D-glycero-D-gulo-Heptitol + NAD+ => D-gluco-2-Heptulose + NADH + H+; tissue liver; pH 7.4, 23.5 °C; kcat/Km((meso) D-glycero-D-gulo-Heptitol) 1300 M^-1 s^-1, Km((meso) D-glycero-D-gulo-Heptitol) 0.023 M, concentration(NAD+) 0.001 M, concentration((meso) D-glycero-D-gulo-Heptitol) 0.0046 to 0.115 M, kcat 0.03 s^-1
  (meso) D-glycero-D-gulo-Heptitol + NAD+ => NADH + D-gluco-2-Heptulose + H+; tissue liver; pH 9.9, 23.5 °C; kcat/Km((meso) D-glycero-D-gulo-Heptitol) 2700 M^-1 s^-1, kcat 0.5 s^-1, concentration(NAD+) 0.001 M, Km((meso) D-glycero-D-gulo-Heptitol) 0.186 M